One subsystem of iCstr1115FB23 (BioModels MODEL2304270002), a genome-scale metabolic model of Corynebacterium striatum: 6 reactions and 3 genes.

- H2O + Pyridoxamine 5'-phosphate → Phosphate + Pyridoxamine in the default. Hypothetical enyme (EC 3.1.3.74), no gene assigned.
- ATP + Pyridoxamine → ADP + H+ + Pyridoxamine 5'-phosphate in the default. Pyridoxamine kinase (EC 2.7.1.35), encoded by pdxY [I6I72_10970].
- ATP + Pyridoxal → ADP + H+ + Pyridoxal 5'-phosphate in the default. Pyridoxal kinase (EC 2.7.1.35), encoded by pdxY [I6I72_10970].
- H2O + Pyridoxal 5'-phosphate → Phosphate + Pyridoxal in the default. Pyridoxal 5-phosphate phosphatase (EC 3.1.3.74), encoded by I6I72_RS11180 [I6I72_11180].
- H+ + NADPH + Pyridoxal → NADP+ + Pyridoxine in the default. Pyridoxine:NADP+ 4-oxidoreductase (EC 1.1.1.65), encoded by I6I72_RS05530 [I6I72_05530].
- ATP + Pyridoxine → ADP + H+ + Pyridoxine 5'-phosphate in the default. Pyridoxine kinase (EC 2.7.1.35), encoded by pdxY [I6I72_10970].

Genes: pdxY, I6I72_RS05530, I6I72_RS11180

Subsystem: Vitamin B6 metabolism